Crocetin biosynthesis

Organism: Oryza sativa
Source: Plant Reactome R-OSA-1119404

crocetin biosynthesis
Developed by Gramene.org

Parent pathway: Secondary metabolism

Steps in order:

Reaction 1: zeaxanthin+O2->crocetin dialdehyde+hydroxy-beta-cyclocitral
Equation: zeaxanthin + O2 -> crocetin dialdehyde + hydroxy-beta-cyclocitral
Takes place in: cytosol
Catalyst: zeaxanthin cleavage dioxygenase (LOC_OS10G08980.1)
Zeaxanthin is converted into crocetin dialdehyde and hydroxy-beta-cyclocitral by enzymatic activity of zeaxanthin cleavage dioxygenase.
Next: step 2, step 3

Reaction 2: crocetin dialdehyde+an oxidized electron acceptor+H2O->crocetin+a reduced electron acceptor
Equation: crocetin dialdehyde + hydrogen acceptor + H2O -> crocetin + hydrogen donor
Takes place in: cytosol
Crocetin dialdehyde is converted into crocetin by enzymatic activity of an unknown gene product.

Reaction 3: hydroxy-beta-cyclocitral+UDP-D-glucose->picrocrocin+UDP
Equation: hydroxy-beta-cyclocitral + UDP-Glc -> picrocrocin + UDP
Takes place in: cytosol
Hydroxy-beta-cyclocitral is converted into picrocrocin by enzymatic activity of an unknown gene product.
Where:
  UDP-Glc = UDP-alpha-D-glucose(2-)

Members (1): LOC_OS10G08980